WDR18: pathway-derived functional interactions
Reactome functional interaction network. Organism: Homo sapiens.

WDR18 is acted on by [activation, same complex, shared input] BOP1, LAS1L, NOL9, PES1, WDR12.
WDR18 is acted on by [activation] C1D, DDX21, DIS3, EBNA1BP2, ERI1, EXOSC10, GNL3, ISG20L2, MPHOSPH6, MTREX.
WDR18 is functionally linked, without direction, to [same complex] PELP1, SENP3, TEX10.